Organisms with evidence: Zea mays, Arabidopsis thaliana
Source: PlantCyc 17.0

Reactions in order:
1. 4 H2O + GTP => 3 H+ + 2 phosphate + 2,5-diamino-6-(5-phospho-D-ribosylamino)pyrimidin-4(3H)-one + formate (EC 3.5.4.25)
   enzyme: GTP cyclohydrolase II/3,4 dihydroxy-2-butanone-4-phosphate synthase [Arabidopsis thaliana], encoded by AT5G64300; evidence: PMID 7642114, 10783978. Note: The gene encoding the bifunctional GTP cyclohydrolase II/3,4-dihydroxy-2-butanone 4-phosphate synthase was identified and characterized in Arabidopsis thaliana. The enzyme catalyzes the initial steps of both branches of the convergent riboflavin biosynthesis pathway, i.e. the formation of the pyrimidine and of the carbohydrate from GTP and ribulose-5-phosphate, respectively. The molecular functions have been demonstrated by functional complementation of E.coli mutant strains defective in both genes for those enzymatic functions and the recombinant expression and characterization of the Arabidopsis gene in E. coli.
2. H+ + H2O + 2,5-diamino-6-(5-phospho-D-ribosylamino)pyrimidin-4(3H)-one => 5-amino-6-(5-phospho-D-ribosylamino)uracil + ammonium (EC 3.5.4.26)
   enzyme: diaminohydroxyphosphoribosylaminopyrimidine deaminase [Arabidopsis thaliana], encoded by AT4G20960; evidence: PMID 15208317. Note: The gene encoding diaminohydroxyphosphoribosylaminopyrimidine deaminase which catalyzes the deamination of 2,5-diamino-6-ribosylamino-4(3H)-pyrimidinone 5'-phosphate to form 5-amino-6-ribitylamino-2,4(1H,3H)-pyrimidinedione 5'-phosphate has been identified in Arabidopsis thaliana. To confirm the molecular function a synthetic gene was constructed to match the coding sequence of the At4g20960 and to overcome the formation of inclusion bodies while expressing this gene in E. coli. It could be demonstrated that the gene was able to functionally complement a mutant strain of E. coli defective for the pyrimidine deaminase. In addition, the recombinant protein obtained from E. coli was characterized and shown to carry out the expected reaction.
   enzyme: pyrimidine deaminase [Zea mays], encoded by Zm00001d027367; located in plastid stroma; evidence: PMID 23150645. Note: One of two mono-functional plant proteins represented by the E. coli ribD multi-functional protein. Complements E coli ribD mutants in transgenic experiments when the second plant protein encoded by maize pyrr1 is included. The protein can be imported by pea chloroplasts, when the plastid targeting sequence is included, consistent with previous bioinformatics predictions for a plastid location for this protein.
3. 5-amino-6-(5-phospho-D-ribosylamino)uracil + NADPH + H+ => 5-amino-6-(5-phospho-D-ribitylamino)uracil + NADP+ (EC 1.1.1.193)
   enzyme: pyrimidine reductase [Zea mays], encoded by Zm00001d016475; located in plastid; evidence: PMID 23150645, 22915736. Note: One of the two functions encoded by bacterial mutlfunctional protein ribD. Function demonstrated by direct enzyme assay; transgenic complementation of a mutant in E. coli ribD only n presence of maize pyrd1. iLocation is based on pea chloroplast uptake of the protein with the target sequence, previously predicted by bioinformtics strategies.
4. 5-amino-6-(5-phospho-D-ribitylamino)uracil + H2O => 5-amino-6-(D-ribitylamino)uracil + phosphate (EC 3.1.3.104)
   no enzyme is linked to this step in the database
5. D-ribulose 5-phosphate => H+ + formate + 1-deoxy-L-glycero-tetrulose 4-phosphate (EC 4.1.99.12)
   enzyme: GTP cyclohydrolase II/3,4 dihydroxy-2-butanone-4-phosphate synthase [Arabidopsis thaliana], encoded by AT5G64300; evidence: PMID 7642114, 10783978. Note: The gene encoding the bifunctional GTP cyclohydrolase II/3,4-dihydroxy-2-butanone 4-phosphate synthase was identified and characterized in Arabidopsis thaliana. The enzyme catalyzes the initial steps of both branches of the convergent riboflavin biosynthesis pathway, i.e. the formation of the pyrimidine and of the carbohydrate from GTP and ribulose-5-phosphate, respectively. The molecular functions have been demonstrated by functional complementation of E.coli mutant strains defective in both genes for those enzymatic functions and the recombinant expression and characterization of the Arabidopsis gene in E. coli.
6. 5-amino-6-(D-ribitylamino)uracil + 1-deoxy-L-glycero-tetrulose 4-phosphate => H+ + 6,7-dimethyl-8-(1-D-ribityl)lumazine + phosphate + 2 H2O (EC 2.5.1.78)
   enzyme: 6,7-dimethyl-8-ribityllumazine synthase [Arabidopsis thaliana], gene not recorded; evidence: PMID 10419541, 15075400, 10595538. Note: The cDNA encoding 6,7-dimethyl-8-ribityllumazine (DMRL) synthase, the enzyme catalyzing the condensation of 3,4-dihydroxy-2-butanone 4-phosphate (DHBP) with 5-amino-6-ribitylamino-2,4(1H,3H)-pyrimidinedione (ARAPD) to yield one molecule each of orthophosphate and 6,7-dimethyl-8-ribityllumazine (DMRL) has been identified and partially characterized in Arabidopsis thaliana. The molecular function was confirmed by the functional rescue of DMRL synthase defective E. coli strains. It was demonstrated that the riboflavin biosynthetic pathway is involved through this enzyme in the jasmonic acid signaling pathway restoring the sensitivity for jasmonic acid with regard to root growth, senescence and plant defense. The structure and organization of lumazine synthase has been investigated in plants, fungi, and microorganisms and it has been shown that plant lumazine synthase is a hollow capsid-like structure comprised of 60 identical 16.5-kDa subunits.
   follows step 4
7. H+ + 2 6,7-dimethyl-8-(1-D-ribityl)lumazine => 5-amino-6-(D-ribitylamino)uracil + riboflavin (EC 2.5.1.9)
   enzyme: riboflavin synthase [Arabidopsis thaliana], encoded by AT2G20690; evidence: PMID 15927885. Note: A synthetic gene encoding the catalytic domain of the Arabidopsis thaliana gene At2g20690 was recombinant expressed in E. coli. The molecular function of the enzyme catalyzing the formation of riboflavin from 6,7-dimethyl-8-ribityllumazine was demonstrated and the protein was shown to exist as an homotrimer of about 67.5 kDa. The enzyme did bind non-covalently with riboflavin indicating a high affinity to the product of the reaction.
8. ATP + riboflavin => FMN + ADP + H+ (EC 2.7.1.26)
   enzyme: riboflavin kinase/FMN hydrolase [Arabidopsis thaliana], encoded by AT4G21470; evidence: PMID 16183635. Note: The gene encoding the bifunctional riboflavin kinase/FMN hydrolase has been identified and characterized in Arabidopsis thaliana. Both functions, i.e riboflavin kinase to form FMN and the reverse function of FMN hydrolysis to gain riboflavin (FMN hydrolase) have been confirmed by recombinant expression and characterization of the enzyme in E. coli. The riboflavin kinase function lies in the C-terminal domain of the gene whereas the FMN hydrolase activity resides in the N-terminal domain. Both enzyme activities could be physically separated, with little change in their kinetic properties. For the FMN hydrolase activity the presence of Mg2+ was required.
9. FMN + ATP + H+ <=> FAD + pyrophosphate (EC 2.7.7.2)
   no enzyme is linked to this step in the database

Genes (6): AT5G64300, AT4G20960, Zm00001d027367, Zm00001d016475, AT2G20690, AT4G21470

The pathway described above is: flavin biosynthesis I (bacteria and plants)

Identifier: RIBOSYN2-PWY
Pathway class: Flavin Biosynthesis
Expected taxonomic range: Viridiplantae; Bacteria
References: PMID 16010344, 7642114, 10783978, 15208317, 10419541, 10595538, 15927885, 16183635

Summary:
General background: Riboflavin (vitamin B2) is produced exclusively in microorganisms and plants and has to be taken up by humans through their diet. In addition, a large amount of riboflavin is manufactured biotechnically to satisfy the need for this vitamin in human and animal nutrition and as a food colorant [PMID 16010344]. Riboflavin is the precursor for the flavocoenzymes FMN and FAD which constitute essential cofactors in crucial life processes in all organisms such as electron transport, photosynthesis, fatty acid oxidation and vitamin metabolism [PMID 16183635]. About the pathway: The biosynthesis of riboflavin is fed by two branches and is built from one molecule of GTP and two molecules of ribulose 5-phosphate. The first committed step in the pathway is catalyzed by GTP cyclohydrolase II which is a bifunctional enzyme also expressing 3,4-dihydroxy-2-butanone 4-phosphate synthase activity. Therefore the enzyme catalyzes the first steps in both branches, i.e. the formation of the pyrimidine and of the carbohydrate from GTP and ribulose-5-phosphate, respectively [PMID 7642114] [PMID 10783978]. The deamination of the reaction product 2,5-diamino-6-ribosylamino-4(3H)-pyrimidinone 5'-phosphate to form 5-amino-6-ribosylamino-2,4(1H,3H)-pyrimidinedione 5'-phosphate is carried out by diaminohydroxyphosphoribosylaminopyrimidine deaminase which activity has been demonstrated in Arabidopsis thaliana [PMID 15208317]. The further metabolization to 5-amino-6-ribitylamino-2,4(1H,3H)-pyrimidinedione occurs by the consecutive action of a reductase and a phosphatase which both have not yet been identified in Arabidopsis. The condensation of that pyrimidine derivative with 3,4-dihydroxy-2-butanone-4-phosphate (from the ribulose 5-phosphate branch) to afford 6,7-dimethyl-8-ribityllumazine is carried out by 6,7-dimethyl-8-ribityllumazine (DMRL) synthase [PMID 10419541], an enzyme with a complex structure of 60 identical 16.5-kDa subunits [PMID 10595538]. The following dismutation of 6,7-dimethyl-8-ribityllumazine to form riboflavin is catalyzed by riboflavin synthase. The dismutation side-product 5-amino-6-ribitylamino-2,4(1H,3H)-pyrimidinedione is than recycled and fed back to the riboflavin biosynthetic route [PMID 15927885]. Beyond the scope of riboflavin biosynthesis the formation of the flavocoenzymes FMN and FAD is catalyzed by two phosphotransferases, i.e. riboflavin kinase and FMN adenylyltransferase, respectively. The former enzyme has been identified and characterized in Arabidopsis actually demonstrating the bifunctional nature of the enzyme as riboflavin synthase/FMN hydrolase [PMID 16183635].
